NR2F2: pathway-derived functional interactions
Reactome functional interaction network. Organism: Homo sapiens.

- NR2F2 inhibits (-) and is acted on by [activation, inhibition] ADIRF, CEBPA, CEBPB, CEBPD, EBF1, FOXA1, KLF5, SP1, SREBF1, SREBF2, ZNF467, ZNF638.
- NR2F2 is acted on by [expression control] CTBP2, GATA2, SRF, SUZ12, TCF12, ZNF263.
- NR2F2 is functionally linked, without direction, to [same reaction] NFKB1, RELA, TGFB1.